1D-myo-inositol (1,2,3,4) tetrakisphosphate (cpd24657) in ModelSEED biochemistry

formula C6H8O18P4, charge -8, mass 500.0; SMILES O=P([O-])([O-])O[C@@H]1[C@H](OP(=O)([O-])[O-])[C@@H](OP(=O)([O-])[O-])[C@H](O)[C@@H](O)[C@@H]1OP(=O)([O-])[O-]; InChIKey MRVYFOANPDTYBY-JIGFOQOZSA-F

Synonyms: myo-inositol (1,2,3,4) tetrakisphosphate; D-myo-inositol (1,2,3,4) tetrakisphosphate; I(1,2,3,4)P4; Ins(1,2,3,4)P4

MetaCyc CPD-6781

Formed in:
- H2O + Inositol 1,2,3,5,6-pentakisphosphate <=> Phosphate + 1D-myo-inositol (1,2,3,4) tetrakisphosphate (rxn24279)
Consumed in:
- H2O + 1D-myo-inositol (1,2,3,4) tetrakisphosphate <=> Phosphate + 1D-myo-inositol (1,2,3) trisphosphate (rxn24280)
- H2O + 1D-myo-inositol (1,2,3,4) tetrakisphosphate <=> Phosphate + 1D-myo-inositol (2,3,4) trisphosphate (rxn24281)